Pathway figure: Protein-protein interaction map of the TNF-induced NFKB signal transduction pathway
Paper: A protein-protein interaction map of the TNF-induced NF-κB signal transduction pathway. Emmy Van Quickelberghe, et al. Sci Data. 2018;5:180289. PMC6298254, F1
Automatic matches of the figure's words to Homo sapiens gene names (unchecked): TNF, TRADD, ITCH, TRAF2, TAX1BP1, RNF11, CYLD, OTULIN, FADD, TAB1, CASP8, TAB2, SHARPIN

Caption: The TNF-bound TNFR1 is shown with the formation of complex I, leading to NF-κB activation on the left side, and formation of complex II, leading to cell death, on the right side. Ubiquitination modifications are shown, indicated as ‘M1’ for linear and ‘K63’ for lysine 63-linked ubiquitin chains. Proteins that were used as bait proteins in this study are indicated in blue.
